Ganglioside GD2

SwissLipids class SLM:000117126.
Abbreviation: MG(P-14:0/0:0/0:0)
Synonyms: N-acetyl-β-D-galactosaminyl-(1→4)-[α-N-acetylneuraminyl-(2→8)-α-N-acetylneuraminyl-(2→3)]-β-D-galactosyl-(1→4)-β-D-glucosyl-(1↔1)-ceramide
Parent class: Ganglioside
Formula: C46H72N4O34R2
SMILES: CC(=O)N[C@@H]1[C@@H](O)[C@@H](O)[C@@H](CO)O[C@H]1O[C@H]1[C@@H](CO)O[C@@H](O[C@H]2[C@H](O)[C@@H](O)[C@H](OC[C@H](NC([*])=O)[C@H](O)[*])O[C@@H]2CO)[C@H](O)[C@H]1O[C@@]1(C[C@H](O)[C@@H](NC(C)=O)[C@@H](O1)[C@H](O)[C@@H](CO)O[C@@]1(C[C@H](O)[C@@H](NC(C)=O)[C@@H](O1)[C@H](O)[C@H](O)CO)C([O-])=O)C([O-])=O
ChEBI: CHEBI:79220
Subclasses: Ganglioside GD2 (d18:1(4E)); Ganglioside GD2(d18:0); Ganglioside GD2(t18:0); Ganglioside GD2(d20:0); Ganglioside GD2(d20:1(4E))
PMIDs: 1601877, 7487055, 7890749, 7980468